Organism: Verminephrobacter eiseniae (strain EF01-2)

Sub-pathway: sn-glycerol 3-phosphate from glycerol
Step 1 of 1: Glycerol kinase, gene glpK (Veis_2324), UniProt A1WKB4, EC 2.7.1.30
  glycerol + ATP = sn-glycerol 3-phosphate + ADP + H(+) [RHEA:21644]
  Regulation: Inhibited by fructose 1,6-bisphosphate (FBP).
  Evidence for the pathway: by sequence model

Pathway: glycerol degradation via glycerol kinase pathway (polyol metabolism) in Verminephrobacter eiseniae (strain EF01-2).
